salutaridine synthase
KEGG ortholog K13391
Symbol: CYP719B1
EC: 1.14.19.67

## Reactions catalysed
  (R)-Reticuline + [Reduced NADPH---hemoprotein reductase] + Oxygen <=> Salutaridine + [Oxidized NADPH---hemoprotein reductase] + 2 H2O (R04696)

## Pathways
  Isoquinoline alkaloid biosynthesis (map00950)
  Metabolic pathways (map01100)
  Biosynthesis of secondary metabolites (map01110)

## Modules
  Morphine biosynthesis, (S)-reticuline => morphine (M00944)

## Functional classification
  KEGG Orthology (KO) > Brite Hierarchies > Protein families: metabolism > Cytochrome P450
  Enzymes > 1. Oxidoreductases > 1.14  Acting on paired donors, with incorporation or reduction of molecular oxygen > 1.14.19  With oxidation of a pair of donors resulting in the reduction of O2 to two molecules of water > 1.14.19.67  salutaridine synthase
  Cytochrome P450 > Cytochrome P450, plant type > CYP719 family

## Cross-references
  GO: 0047055

## References
  Gesell A et al. CYP719B1 is salutaridine synthase, the C-C phenol-coupling enzyme of morphine biosynthesis in opium poppy. J Biol Chem 284:24432-42 (2009) doi:10.1074/jbc.M109.033373
